COMMD2 (Homo sapiens): relations recorded in Comparative Toxicogenomics Database
This database curates links between chemicals and genes. Its gene-to-gene pairs are inferred by rule, often only because both genes are linked to the same chemical, so the cited papers may not show a direct effect.

COMMD2 has its expression controlled by INS [PMID 28628672].
COMMD2 is affected by 3-isobutyl-1-methyl-7H-xanthine [PMID 28628672]; N(alpha)-methyl-L-tryptophan [PMID 31054353]; all-trans-retinoic acid [PMID 33167477]; atrazine [PMID 22378314]; benzo[a]pyrene [PMID 27901495]; bisphenol A [PMID 28628672, 29275510]; carcinogenic agent [PMID 22269147]; copper(II) chloride [PMID 17211630]; copper(II) sulfate [PMID 19549813]; dexamethasone [PMID 28628672]; dicrotophos [PMID 28302478]; doxorubicin [PMID 29803840]; indometacin [PMID 28628672]; ketoconazole [PMID 36621641]; methylmercury chloride [PMID 28001369]; mutagen [PMID 22269147]; ochratoxin A [PMID 22124623]; ozone [PMID 35430440]; paracetamol [PMID 22230336]; sodium arsenite [PMID 30528433]; sunitinib [PMID 31533062]; valproic acid [PMID 29154799].